4-hydroxy-3-methylbut-2-en-1-yl diphosphate synthase (flavodoxin) (gene ISPG, UniProt A1AE53, HMDBP12214); also called 1-hydroxy-2-methyl-2-(E)-butenyl 4-diphosphate synthase

Organism: Escherichia coli APEC O1
EC: 1.17.7.3
Specific function: Converts 2C-methyl-D-erythritol 2,4-cyclodiphosphate (ME-2,4cPP) into 1-hydroxy-2-methyl-2-(E)-butenyl 4-diphosphate.
Domains: GcpE (PF04551)

Pathways
Biosynthesis of secondary metabolites (map01110); isopentenyl diphosphate biosynthesis via DXP pathway; Terpenoid backbone biosynthesis (map00900)

Associated metabolites
2-C-Methyl-D-erythritol

Gene Ontology
Biological process: terpenoid biosynthetic process; isopentenyl diphosphate biosynthetic process, methylerythritol 4-phosphate pathway
Molecular function: 4 iron, 4 sulfur cluster binding; iron ion binding; 4-hydroxy-3-methylbut-2-en-1-yl diphosphate synthase activity

References
PMID 17293413